MNXR115063: sinapoyl-CoA:glucarolactone O-(hydroxycinnamoyl)transferase

Reaction: D-glucaro-1,5-lactone (MNXM18123) + H(+) (MNXM1) + (E)-sinapoyl-CoA (MNXM953) = CoA (MNXM727276) + O-sinapoylglucarolactone (MNXM93727)
Mass and charge balanced.
EC numbers: 2.3.1.132 (glucarolactone O-hydroxycinnamoyltransferase)

The same reaction in each source database:
- MetaCyc 2.3.1.132-RXN: H+ + sinapoyl-CoA + D-glucaro-1,5-lactone => O-sinapoylglucarolactone + coenzyme A
- ModelSEED rxn17455 (sinapoyl-CoA:glucarolactone O-(hydroxycinnamoyl)transferase; 2.3.1.132-RXN.c; glucarolactone O-hydroxycinnamoyltransferase): H+ + Sinapoyl-CoA + 1,5-glucarolactone = CoA + O-Sinapoylglucarolactone
